PAK6: innate immunity interactions
Curated in InnateDB. Organism: Homo sapiens.

APP interacts with PAK6 (physical association). protein array, PMID 21832049
PAK6 interacts with EGR1 (transcriptional regulation; PAK6 dna). chromatin immunoprecipitation assay, prostate cancer cell line, PMID 19032775